MIBiG BGC0002088: everninomicin A

Organism: Micromonospora carbonacea africana (NCBI taxon 47853)
Biosynthetic class: PKS; saccharide, oligosaccharide (glycosyltransferase eveGT1; glycosyltransferase eveGT2; glycosyltransferase eveGT3; glycosyltransferase eveGT4; glycosyltransferase eveGT5)
Locus: CP058905.1, positions 835716-887304. Evidence linking the locus to the compound: Knock-out studies; Enzymatic assays; Gene expression correlated with compound production
Annotation: completeness complete, quality questionable.

Compounds
- everninomicin A: SMILES C[C@@H]1[C@H]([C@@H](C[C@@H](O1)O[C@@H]2[C@H](OC3(C[C@H]2O)O[C@@H]4[C@H](O[C@H]([C@H]([C@]4(O3)C)O)O[C@H]5[C@H]([C@@H](O[C@@H]([C@@H]5OC)C)OC6[C@H](O[C@H](C([C@H]6O)OC)O[C@H]7[C@@H]([C@H]8[C@H](CO7)O[C@@]9(O8)[C@H]1[C@H]([C@@H](CO9)OC(=O)C2=C(C=C(C=C2C)O)O)OCO1)O)COC)O)C)C)O[C@@H]1C[C@]([C@H]([C@@H](O1)C)OC)(C)[N+](=O)[O-])OC(=O)C1=C(C(=C(C(=C1OC)Cl)O)Cl)C; bioactivity: antibacterial; structure evidence: NMR; Mass spectrometry; X-ray crystallography; Total synthesis; database ids pubchem:443597

Genes, in cluster order
- eveU1 (HZU44_03975, QLJ99321.1): HAD-IA family hydrolase. predicted role: biosynthetic, additional
- eveS1 (HZU44_03980, QLJ99322.1): glucose-1-phosphate thymidylyltransferase. predicted role: biosynthetic, additional; domains NTP_transf_3; EC 2.7.7.24
- eveS2 (HZU44_03985, QLJ99323.1): dTDP-glucose 4. predicted role: biosynthetic, additional; domain order NAD_binding_4; EC 4.2.1.46
- eveS3 (HZU44_03990, QLJ99324.1): NAD-dependent epimerase/dehydratase family protein. predicted role: biosynthetic, additional; domain order TD
- eveM1 (HZU44_03995, QLJ99325.1): class I SAM-dependent methyltransferase
- eveO1 (HZU44_04000, QLJ99326.1): phytanoyl-CoA dioxygenase family protein. predicted role: biosynthetic, additional; domains PhyH
- eveGT1 (HZU44_04005, QLK01199.2): DUF1205 domain-containing protein. predicted role: biosynthetic, additional; domains MGT
- eveM2 (HZU44_04010, QLJ99327.1): class I SAM-dependent methyltransferase
- eveU2 (HZU44_04015, QLJ99328.1): aldo/keto reductase. predicted role: biosynthetic, additional
- eveM3 (HZU44_04020, QLK01200.2): FkbM family methyltransferase
- eveO2 (HZU44_04025, QLJ99329.1): phytanoyl-CoA dioxygenase family protein. predicted role: biosynthetic, additional; domains PhyH
- eveM4 (HZU44_04030, QLJ99330.2): methyltransferase domain-containing protein. predicted role: biosynthetic, additional
- eveM5 (HZU44_04035, QLK01201.2): class I SAM-dependent methyltransferase
- eveS4 (HZU44_04040, QLK01202.2): radical SAM protein. predicted role: biosynthetic, additional; domains PF04055
- eveU3 (HZU44_04045, QLK01203.2): cation:proton antiporter. predicted role: transport
- eveD1 (HZU44_04050, QLJ99331.2): acyltransferase domain-containing protein. predicted role: biosynthetic; domain order PKS_KS(Hybrid-KS) - PKS_AT - PKS_DH - ACP
- eveD2 (HZU44_04055, QLJ99332.1): ketoacyl-ACP synthase III family protein. predicted role: biosynthetic; domains ksIII
- eveX1 (HZU44_04060, QLJ99333.2): methyltransferase domain-containing protein
- eveU4 (HZU44_04065, QLJ99334.1): multicopper oxidase family protein
- eveD3 (HZU44_04070, QLJ99335.1): tryptophan 7-halogenase. predicted role: biosynthetic, additional; domains Pyr_redox_2, Trp_halogenase
- eveU5 (HZU44_04075, QLJ99336.2): MFS transporter. predicted role: transport
- eveS5 (HZU44_04080, QLK01204.1): GDP-mannose 4. predicted role: biosynthetic, additional; domains RmlD_sub_bind
- eveS6 (HZU44_04085, QLJ99337.1): NDP-hexose 2
- eveS7 (HZU44_04090, QLJ99338.1): Gfo/Idh/MocA family oxidoreductase. predicted role: biosynthetic, additional
- eveS8 (HZU44_04095, QLJ99339.2): NAD(P)-dependent oxidoreductase. predicted role: biosynthetic, additional; domains RmlD_sub_bind
- eveR1 (HZU44_04100, QLK01205.2): response regulator
- eveGT2 (HZU44_04105, QLK01206.2): glycosyltransferase. predicted role: biosynthetic; domains Glycos_transf_2
- eveS9 (HZU44_04110, QMV28500.1): NAD-dependent epimerase/dehydratase family protein. predicted role: biosynthetic, additional; domains RmlD_sub_bind
- eveU6 (HZU44_04115, QLK01207.2): HAD family hydrolase
- eveO3 (HZU44_04120, QLJ99340.1): phytanoyl-CoA dioxygenase family protein. predicted role: biosynthetic, additional; domains PhyH
- eveGT3 (HZU44_04125, QLK01208.2): glycosyltransferase. predicted role: biosynthetic; domains Glycos_transf_1
- eveU7 (HZU44_04130, QLJ99341.1): hypothetical protein
- eveGT4 (HZU44_04135, QLJ99342.1): glycosyltransferase family 2 protein. predicted role: biosynthetic; domains Glycos_transf_2
- eveS10 (HZU44_04140, QLJ99343.1): NAD-dependent epimerase/dehydratase family protein. predicted role: biosynthetic, additional; domain order NAD_binding_4
- eveGT5 (HZU44_04145, QLJ99344.2): glycosyltransferase family 1 protein. predicted role: biosynthetic; domains MGT
- eveN1 (HZU44_04150, QLJ99345.1): acyl-CoA/acyl-ACP dehydrogenase. predicted role: biosynthetic; domains CaiA, Acyl-CoA_dh_N, Acyl-CoA_dh_M, Acyl-CoA_dh_1
- eveS11 (HZU44_04155, QLJ99346.1): DegT/DnrJ/EryC1/StrS family aminotransferase. predicted role: biosynthetic, additional; domains DegT_DnrJ_EryC1
- eveM6 (HZU44_04160, QLJ99347.1): class I SAM-dependent methyltransferase
- eveS12 (HZU44_04165, QLJ99348.1): dTDP-4-dehydrorhamnose 3. predicted role: biosynthetic, additional; domains dTDP_sugar_isom
- eveS13 (HZU44_04170, QLJ99349.1): NAD-dependent epimerase/dehydratase family protein. predicted role: biosynthetic, additional; domains RmlD_sub_bind
- eveM7 (HZU44_04175, QLJ99350.1): putative sugar O-methyltransferase. EC 2.1.1.-
- eveU8 (HZU44_04180, QLJ99351.1): aldo/keto reductase. predicted role: biosynthetic, additional
- eveU9 (HZU44_04185, QLJ99352.1): phytanoyl-CoA dioxygenase. predicted role: biosynthetic, additional; domains PhyH
- eveM8 (HZU44_04190, QLJ99353.1): methyltransferase. predicted role: biosynthetic, additional

References: PMID 32686210, PMID 26240321, PMID 20866105, PMID 11866719